RHEA:10620: cinnamoyl-CoA reductase

Enzyme classification: EC 1.2.1.44, cinnamoyl-CoA reductase
Equation: (E)-cinnamaldehyde + NADP(+) + CoA = (E)-cinnamoyl-CoA + NADPH + H(+)
Left side:
- (E)-cinnamaldehyde: CHEBI:16731; formula C9H8O, charge 0; SMILES O=C/C=C/c1ccccc1
- NADP(+) [NADP(3−)]: CHEBI:58349; formula C21H25N7O17P3, charge -3; SMILES NC(=O)c1ccc[n+]([C@@H]2O[C@H](COP(=O)([O-])OP(=O)([O-])OC[C@H]3O[C@@H](n4cnc5c(N)ncnc54)[C@H](OP(=O)([O-])[O-])[C@@H]3O)[C@@H](O)[C@H]2O)c1
- CoA [coenzyme A(4−)]: CHEBI:57287; formula C21H32N7O16P3S, charge -4; SMILES CC(C)(COP(=O)([O-])OP(=O)([O-])OC[C@H]1O[C@@H](n2cnc3c(N)ncnc32)[C@H](O)[C@@H]1OP(=O)([O-])[O-])[C@@H](O)C(=O)NCCC(=O)NCCS
Right side:
- (E)-cinnamoyl-CoA [(E)-cinnamoyl-CoA(4−)]: CHEBI:57252; formula C30H38N7O17P3S, charge -4; SMILES CC(C)(COP(=O)([O-])OP(=O)([O-])OC[C@H]1O[C@@H](n2cnc3c(N)ncnc32)[C@H](O)[C@@H]1OP(=O)([O-])[O-])[C@@H](O)C(=O)NCCC(=O)NCCSC(=O)/C=C/c1ccccc1
- NADPH [NADPH(4−)]: CHEBI:57783; formula C21H26N7O17P3, charge -4; SMILES NC(=O)C1=CN([C@@H]2O[C@H](COP(=O)([O-])OP(=O)([O-])OC[C@H]3O[C@@H](n4cnc5c(N)ncnc54)[C@H](OP(=O)([O-])[O-])[C@@H]3O)[C@@H](O)[C@H]2O)C=CC1
- H(+) [hydron]: CHEBI:15378; formula H, charge 1; SMILES [H+]
Reaction SMILES (left to right): O=C/C=C/C1=CC=CC=C1.NC(=O)C1=CC=C[N+]([C@@H]2O[C@H](COP(=O)([O-])OP(=O)([O-])OC[C@H]3O[C@@H](N4C=NC5=C4N=CN=C5N)[C@H](OP(=O)([O-])[O-])[C@@H]3O)[C@@H](O)[C@H]2O)=C1.CC(C)(COP(=O)([O-])OP(=O)([O-])OC[C@H]1O[C@@H](N2C=NC3=C2N=CN=C3N)[C@H](O)[C@@H]1OP(=O)([O-])[O-])[C@@H](O)C(=O)NCCC(=O)NCCS>>CC(C)(COP(=O)([O-])OP(=O)([O-])OC[C@H]1O[C@@H](N2C=NC3=C2N=CN=C3N)[C@H](O)[C@@H]1OP(=O)([O-])[O-])[C@@H](O)C(=O)NCCC(=O)NCCSC(=O)/C=C/C1=CC=CC=C1.NC(=O)C1=CN([C@@H]2O[C@H](COP(=O)([O-])OP(=O)([O-])OC[C@H]3O[C@@H](N4C=NC5=C4N=CN=C5N)[C@H](OP(=O)([O-])[O-])[C@@H]3O)[C@@H](O)[C@H]2O)C=CC1.[H+]
Status: approved, chemically balanced.
Gene Ontology function: GO:0016621 cinnamoyl-CoA reductase (NADP+) activity
Cross-references: MetaCyc CINNAMOYL-COA-REDUCTASE-RXN; KEGG R02506

Enzymes curated in Swiss-Prot (7 proteins, 4 organisms):
- Arabidopsis thaliana (Mouse-ear cress): CCR1, Cinnamoyl-CoA reductase 1 (Q9S9N9; experimental; PMID:11430991); CCR2, Cinnamoyl-CoA reductase 2 (Q9SAH9; experimental; PMID:11430991)
- Oryza sativa subsp. japonica (Rice): CCR1, Cinnamoyl-CoA reductase 1 (Q6K9A2; experimental; PMID:16380417)
- Medicago truncatula (Barrel medic) (Medicago tribuloides): CCR1, Cinnamoyl-CoA reductase 1 (A0A072VDF2; physiological direction right-to-left; by similarity); CAD2, Cinnamoyl-CoA reductase CAD2 (G7IYC1; physiological direction right-to-left; by similarity); CCR2, Cinnamoyl-CoA reductase 2 (G7JEE5; physiological direction right-to-left; by similarity)
- Petunia hybrida (Petunia): CCR1, Cinnamoyl-CoA reductase 1 (A0A059TC02; physiological direction right-to-left; by similarity)

Literature: PMID:236926, PMID:7454, PMID:25217505, PMID:11430991, PMID:6365550
